GLUL
Organism: Homo sapiens

Complexes listed under this subunit:
- GLUL x5 [PDB; PDB:9oto, PDB:2ojw, PDB:8dnu, PDB:9otp, PDB:2qc8, PDB:7evt, PDB:9otm, PDB:9otn]